Barx2 (MGI:MGI:109617)
GO-CAM causal activity model. Organism: Mus musculus.

Annotated activities:
- Barx2 has DNA binding [PMID 15728386]
- Barx2 has DNA-binding transcription factor activity [PMID 15800003]
- Barx2 has chromatin binding [PMID 15728386]
- Barx2 has chromatin binding; input Col2a1; occurs in forelimb bud mesenchyme; occurs in mesenchymal stem cell [PMID 15800003]
- Barx2 acts causally upstream of or within negative regulation of transcription by RNA polymerase II [PMID 15728386]
- Barx2 acts causally upstream of or within catagen (occurs in coat hair follicle) [PMID 15728386]
- Barx2 acts causally upstream of or within positive regulation of transcription by RNA polymerase II (input Col2a1) [PMID 15800003]
- Barx2 acts causally upstream of or within cartilage condensation (occurs in forelimb bud mesenchyme) [PMID 15800003]
- Barx2 acts causally upstream of or within myotube differentiation (occurs in limb; results in acquisition of features of cell of skeletal muscle) [PMID 12486129]
- Barx2 has protein binding; input Tbl1x [PMID 15728386]
- Barx2 has protein binding; input Srf [PMID 11278942]
- Barx2 has protein binding; input Tle1 [PMID 15728386]
- Barx2 has sequence-specific DNA binding; input Col2a1; occurs in forelimb bud mesenchyme; occurs in mesenchymal stem cell [PMID 15800003]
Other statements:
- Barx2 (part of transcription regulator complex) [PMID 15728386]